MNXR174848: ATP phosphohydrolase (disaccharide-importing)

Reaction: agarotriose (MNXM10609) [side 1] + H(+) (MNXM1) [side 1] + ADP (MNXM40333) [side 1] + phosphate (MNXM9) [side 1] = agarotriose (MNXM10609) [side 2] + ATP (MNXM3) [side 1] + H2O (WATER) [side 1]
Mass and charge balanced. Transport between compartments.
EC numbers: 3.6.3.18 (Transferred entry: 7.5.2.2)

The same reaction in each source database:
- ModelSEED rxn18529 (ATP phosphohydrolase (disaccharide-importing); 3.6.3.18-RXN.ce.metaexp.CPD-13432_CPD-13432; oligosaccharide-transporting ATPase): H2O [inside] + ATP [inside] + agarotriose [outside] = ADP [inside] + Phosphate [inside] + H+ [inside] + agarotriose [inside]
